intybin
Electrophorus electricus, Comparative Toxicogenomics Database, MeSH C001458

Intybin results in decreased activity of protein:
- ACHE (PMID 28011163)
